Organism: Thioalkalivibrio sulfidiphilus (strain HL-EbGR7)

Sub-pathway: N(2)-acetyl-L-ornithine from L-glutamate
Step 3 of 4: N-acetyl-gamma-glutamyl-phosphate reductase, gene argC (Tgr7_2411), UniProt B8GLD4, EC 1.2.1.38
  N-acetyl-L-glutamate 5-semialdehyde + phosphate + NADP(+) = N-acetyl-L-glutamyl 5-phosphate + NADPH + H(+) [RHEA:21588]
  Location: Cytoplasm
  Evidence for the pathway: by sequence model

Sub-pathway: carbamoyl phosphate from bicarbonate
Step 1 of 1: Carbamoyl phosphate synthase small chain, gene carA (Tgr7_0975), UniProt B8GNX4, EC 6.3.5.5
  hydrogencarbonate + L-glutamine + 2 ATP + H2O = carbamoyl phosphate + L-glutamate + 2 ADP + phosphate + 2 H(+) [RHEA:18633]
  L-glutamine + H2O = L-glutamate + NH4(+) [RHEA:15889]
  Function: Small subunit of the glutamine-dependent carbamoyl phosphate synthetase (CPSase). CPSase catalyzes the formation of carbamoyl phosphate from the ammonia moiety of glutamine, carbonate, and phosphate donated by ATP, constituting the first step of 2 biosynthetic pathways, one leading to arginine and/or urea and the other to pyrimidine nucleotides. The small subunit (glutamine amidotransferase) binds and cleaves glutamine to supply the large subunit with the substrate ammonia.
  Evidence for the pathway: by sequence model

Sub-pathway: L-arginine from L-ornithine and carbamoyl phosphate
Step 3 of 3: Argininosuccinate lyase, gene argH (Tgr7_0033), UniProt B8GSV2, EC 4.3.2.1
  2-(N(omega)-L-arginino)succinate = fumarate + L-arginine [RHEA:24020]
  Location: Cytoplasm
  Evidence for the pathway: by sequence model

Pathway: L-arginine biosynthesis (amino-acid biosynthesis) in Thioalkalivibrio sulfidiphilus (strain HL-EbGR7).
